Pathway figure: Knockdown of GPSM1 Inhibits the Proliferation and Promotes the Apoptosis of B-Cell Acute Lymphoblastic Leukemia Cells by Suppressing the ADCY6-RAPGEF3-JNK Signaling Pathway
Paper: Knockdown of GPSM1 Inhibits the Proliferation and Promotes the Apoptosis of B-Cell Acute Lymphoblastic Leukemia Cells by Suppressing the ADCY6-RAPGEF3-JNK Signaling Pathway. Ye Zhang, et al. Pathol Oncol Res. 2021;27:643376. PMC8262160, F6
Candidate Homo sapiens genes, from OCR of the figure and alias matching: GPSM1, ADCY6, RAPGEF3

Caption: Diagram of the possible mechanism of GPSM1 in B-ALL.
